Reaction catalysed:
- hydrocaffeoyl-CoA + (E)-caffeate = 3-(3,4-dihydroxyphenyl)propanoate + (E)-caffeoyl-CoA
Rhea reactions: hydrocaffeoyl-CoA + (E)-caffeate = 3-(3,4-dihydroxyphenyl)propanoate + (E)-caffeoyl-CoA (RHEA:38027)

Swiss-Prot proteins (1 in 1 organisms):
- Acetobacterium woodii: carA (F1CYZ5)

This is EC 2.8.3.23, caffeate CoA-transferase.
Class: Transferases (EC 2.-.-.-) > Transferring sulfur-containing groups (EC 2.8.-.-) > CoA-transferases (EC 2.8.3.-)
Comments:
- The enzyme, isolated from the bacterium Acetobacterium woodii, catalyzes an energy-saving CoA loop for caffeate activation.
- In addition to caffeate, the enzyme can utilize 4-coumarate or ferulate as CoA acceptor.
